# Johanson-Blizzard syndrome
KEGG disease H00571
Category: Congenital malformation

Johanson-Blizzard syndrome is a rare, sometimes fatal disorder that is inherited in autosomal recessive pattern. Exocrine pancreatic insufficiency including decreased secretion of lipases and trypsinogen is the most consistent feature. Nasal wing hypoplasia, scalp defects, and sensorineural hearing loss are additional clinical features of the disease. The causative gene, ubiquitin-protein ligase E3 component N-recognin 1 (UBR1), is involved in protein destabilization.

## Genes
- UBR1 (ubiquitin protein ligase E3 component n-recognin 1)

## Classification
- Human diseases in ICD-11 classification > 20 Developmental anomalies > Multiple developmental anomalies or syndromes > LD27  Syndromes with skin or mucosal anomalies as a major feature

## Cross-references
- ICD-11: LD27.0Y
- MeSH: C535880
- OMIM: 243800

## References
- Rezaei N et al. Eponym: Johanson-Blizzard syndrome. Eur J Pediatr 170:179-83 (2011) doi:10.1007/s00431-010-1240-5
- Zenker M et al. Deficiency of UBR1, a ubiquitin ligase of the N-end rule pathway, causes pancreatic dysfunction, malformations and mental retardation (Johanson-Blizzard syndrome). Nat Genet 37:1345-50 (2005) doi:10.1038/ng1681
- Hwang CS et al. Ubiquitin ligases of the N-end rule pathway: assessment of mutations in UBR1 that cause the Johanson-Blizzard syndrome. PLoS One 6:e24925 (2011) doi:10.1371/journal.pone.0024925
